Peptidoglycan biosynthesis in Prochlorococcus marinus subsp. pastoris (strain CCMP1986 / NIES-2087 / MED4)

Class: Cell wall biogenesis

Member: D-alanine--D-alanine ligase, gene ddl (PMM1306), UniProt Q7V0F6, EC 6.3.2.4
  2 D-alanine + ATP = D-alanyl-D-alanine + ADP + phosphate + H(+) [RHEA:11224]
  Cofactors: Mg(2+), Mn(2+)
  Location: Cytoplasm
  Function: Cell wall formation.
  Evidence for the pathway: by sequence model
Member: Phospho-N-acetylmuramoyl-pentapeptide-transferase, gene mraY (PMM1709), UniProt Q7UZF8, EC 2.7.8.13
  UDP-N-acetyl-alpha-D-muramoyl-L-alanyl-gamma-D-glutamyl-meso-2,6-diaminopimeloyl-D-alanyl-D-alanine + di-trans,octa-cis-undecaprenyl phosphate = di-trans,octa-cis-undecaprenyl diphospho-N-acetyl-alpha-D-muramoyl-L-alanyl-D-glutamyl-meso-2,6-diaminopimeloyl-D-alanyl-D-alanine + UMP [RHEA:28386]
  Cofactors: Mg(2+)
  Location: Cell inner membrane; Multi-pass membrane protein
  Evidence for the pathway: by sequence model
Member: UDP-N-acetylglucosamine 1-carboxyvinyltransferase, gene murA (PMM1300), UniProt Q7V0G1, EC 2.5.1.7
  phosphoenolpyruvate + UDP-N-acetyl-alpha-D-glucosamine = UDP-N-acetyl-3-O-(1-carboxyvinyl)-alpha-D-glucosamine + phosphate [RHEA:18681]
  Location: Cytoplasm
  Evidence for the pathway: by sequence model
Member: UDP-N-acetylenolpyruvoylglucosamine reductase, gene murB (PMM0021), UniProt Q7V3P9, EC 1.3.1.98
  UDP-N-acetyl-alpha-D-muramate + NADP(+) = UDP-N-acetyl-3-O-(1-carboxyvinyl)-alpha-D-glucosamine + NADPH + H(+) [RHEA:12248]
  Cofactors: FAD
  Location: Cytoplasm
  Function: Cell wall formation.
  Evidence for the pathway: by sequence model
Member: UDP-N-acetylmuramate--L-alanine ligase, gene murC (PMM0022), UniProt Q7V3P8, EC 6.3.2.8
  UDP-N-acetyl-alpha-D-muramate + L-alanine + ATP = UDP-N-acetyl-alpha-D-muramoyl-L-alanine + ADP + phosphate + H(+) [RHEA:23372]
  Location: Cytoplasm
  Function: Cell wall formation.
  Evidence for the pathway: by sequence model
Member: UDP-N-acetylmuramoylalanine--D-glutamate ligase, gene murD (PMM1364), UniProt Q7V0A5, EC 6.3.2.9
  UDP-N-acetyl-alpha-D-muramoyl-L-alanine + D-glutamate + ATP = UDP-N-acetyl-alpha-D-muramoyl-L-alanyl-D-glutamate + ADP + phosphate + H(+) [RHEA:16429]
  Location: Cytoplasm
  Function: Cell wall formation. Catalyzes the addition of glutamate to the nucleotide precursor UDP-N-acetylmuramoyl-L-alanine (UMA).
  Evidence for the pathway: by sequence model
Member: UDP-N-acetylmuramoyl-L-alanyl-D-glutamate--2,6-diaminopimelate ligase, gene murE (PMM0413), UniProt Q7V2Q8, EC 6.3.2.13
  UDP-N-acetyl-alpha-D-muramoyl-L-alanyl-D-glutamate + meso-2,6-diaminopimelate + ATP = UDP-N-acetyl-alpha-D-muramoyl-L-alanyl-gamma-D-glutamyl-meso-2,6-diaminopimelate + ADP + phosphate + H(+) [RHEA:23676]
  Cofactors: Mg(2+)
  Location: Cytoplasm
  Evidence for the pathway: by sequence model
Member: UDP-N-acetylglucosamine--N-acetylmuramyl-(pentapeptide) pyrophosphoryl-undecaprenol N-acetylglucosamine transferase, gene murG (PMM0197), UniProt Q7V388, EC 2.4.1.227
  di-trans,octa-cis-undecaprenyl diphospho-N-acetyl-alpha-D-muramoyl-L-alanyl-D-glutamyl-meso-2,6-diaminopimeloyl-D-alanyl-D-alanine + UDP-N-acetyl-alpha-D-glucosamine = di-trans,octa-cis-undecaprenyl diphospho-[N-acetyl-alpha-D-glucosaminyl-(1->4)]-N-acetyl-alpha-D-muramoyl-L-alanyl-D-glutamyl-meso-2,6-diaminopimeloyl-D-alanyl-D-alanine + UDP + H(+) [RHEA:31227]
  Location: Cell inner membrane; Peripheral membrane protein; Cytoplasmic side
  Function: Cell wall formation. Catalyzes the transfer of a GlcNAc subunit on undecaprenyl-pyrophosphoryl-MurNAc-pentapeptide (lipid intermediate I) to form undecaprenyl-pyrophosphoryl-MurNAc-(pentapeptide)GlcNAc (lipid intermediate II).
  Evidence for the pathway: by sequence model
